N-formimidoyl-L-glutamate(2-) (Homo sapiens): relations recorded in Recon X
The pairs below are inferred automatically from reactions and complexes. Any citations are for those, not for the pair itself.

N-formimidoyl-L-glutamate(2-) is produced from 5-(2-carboxylatoethyl)-4-oxo-4,5-dihydro-1H-imidazol-5-ide.
N-formimidoyl-L-glutamate(2-) is used to produce 5-formimidoyltetrahydrofolate(2-) [PMID 12815595]; L-glutamate(1-) [PMID 7901203, 10773664, 12815595].
N-formimidoyl-L-glutamate(2-) reacts with (6S)-5,6,7,8-tetrahydrofolate(2-) [PMID 7901203, 10773664, 12815595].